Regulation of Nelfe binding to chromatin by Sirt6 (Mouse)
Organism: Mus musculus
Type: Gene Ontology causal activity model
Gene products: Nelfe, Sirt6

Steps, upstream to downstream:
1. histone H3K56 deacetylase activity, NAD-dependent, enabled by Sirt6 [PMID 31399344]
   occurs in: chromatin [PMID 31399344]
   part of: positive regulation of protein localization to chromatin (part of negative regulation of transcription elongation by RNA polymerase II) [PMID 31399344]
   directly positively regulates (+) step 3 (Nelfe chromatin binding) [PMID 31399344]

2. histone H3K9 deacetylase activity, NAD-dependent, enabled by Sirt6 [PMID 31399344]
   occurs in: chromatin [PMID 31399344]
   part of: positive regulation of protein localization to chromatin (part of negative regulation of transcription elongation by RNA polymerase II) [PMID 31399344]
   directly positively regulates (+) step 3 (Nelfe chromatin binding) [PMID 31399344]

3. chromatin binding, enabled by Nelfe [PMID 31399344]
   occurs in: chromatin [PMID 31399344]
   part of: negative regulation of transcription elongation by RNA polymerase II [PMID 31399344]